Reaction: diphosphate + 10-epi-juneol = (2E,6E)-farnesyl diphosphate + H2O
Mass and charge balanced.
Compounds:
- diphosphate (MNXM11; chebi:33019), HO7P2, charge -3, SMILES [H]OP(=O)([O-])OP(=O)([O-])[O-]
- 10-epi-juneol (MNXM745395; chebi:138037), C15H26O, charge 0, SMILES C=C1CCC[C@@]2(C)CC[C@@H](C(C)C)[C@H](O)[C@@H]12
- (2E,6E)-farnesyl diphosphate (MNXM1363833; chebi:175763), C15H25O7P2, charge -3, SMILES CC(C)=CCC/C(C)=C/CC/C(C)=C/COP(=O)([O-])OP(=O)([O-])[O-]
- H2O (WATER; mnx:WATER), H2O, charge 0, SMILES [H]O[H]

The same reaction in each source database:
- KEGG: trans,trans-Farnesyl diphosphate + H2O <=> 10-epi-Juneol + Diphosphate
- MetaCyc: (2E,6E)-farnesyl diphosphate + H2O => 10-epi-juneol + diphosphate
- Rhea: (2E,6E)-farnesyl diphosphate + H2O = 10-epi-juneol + diphosphate
- ModelSEED: H2O + Farnesyldiphosphate = PPi + H+ + 10-epi-juneol

Names: (2E,6E)-farnesyl-diphosphate diphosphate-lyase (cyclizing, 10-epi-juneol-forming); 10-epi-juneol synthase
EC numbers: 4.2.3.172 (10-epi-juneol synthase)
Source identifiers: KEGG R11837, MetaCyc RXN-18826, Rhea 14485, ModelSEED rxn48517
MetaNetX MNXR165670
